5-Methylhex-4-enoyl-CoA (cpd15174) in ModelSEED biochemistry

formula C28H42N7O17P3S, charge -4, mass 874.0; SMILES CC(C)=CCCC(=O)SCCNC(=O)CCNC(=O)[C@H](O)C(C)(C)COP(=O)([O-])OP(=O)([O-])OC[C@H]1O[C@@H](n2cnc3c(N)ncnc32)[C@H](O)[C@@H]1OP(=O)([O-])[O-]; InChIKey BEYYLHUMFMWPLH-SVHODSNWSA-J

KEGG C16470; MetaCyc CPD-12902

Formed in:
- CoA + 7-Methyl-3-oxo-6-octenoyl-CoA <=> Acetyl-CoA + 5-Methylhex-4-enoyl-CoA (rxn07880, EC 2.3.1.-, 2.3.1.16)
- FADH2 + (2E)-5-Methylhexa-2,4-dienoyl-CoA => FAD + 5-Methylhex-4-enoyl-CoA (rxn07881, EC 1.3.99.-)
Consumed in:
- 5-Methylhex-4-enoyl-CoA + Acceptor <=> (2E)-5-Methylhexa-2,4-dienoyl-CoA + Donor-H2 (rxn22231, EC 1.3.99.-)